# Cyclooctatin biosynthesis, dimethylallyl-PP + isopentenyl-PP => cyclooctatin
KEGG module M00921
Class: Pathway modules > Biosynthesis of other secondary metabolites > Biosynthesis of other bacterial compounds

Reaction steps
Step 1: Isopentenyl diphosphate => Geranylgeranyl diphosphate. Dimethylallyl diphosphate + Isopentenyl diphosphate <=> Diphosphate + Geranyl diphosphate (R01658, EC 2.5.1.1); then Geranyl diphosphate + Isopentenyl diphosphate <=> Diphosphate + trans,trans-Farnesyl diphosphate (R02003, EC 2.5.1.10); then trans,trans-Farnesyl diphosphate + Isopentenyl diphosphate <=> Diphosphate + Geranylgeranyl diphosphate (R02061, EC 2.5.1.29); catalysed by geranylgeranyl diphosphate synthase, type I (idsA, K13787).
Step 2: Geranylgeranyl diphosphate => Cyclooctat-9-en-7-ol. Geranylgeranyl diphosphate + H2O <=> Cyclooctat-9-en-7-ol + Diphosphate (R10763, EC 4.2.3.146); catalysed by cyclooctat-9-en-7-ol synthase (cotB2, K18686).
Step 3: Cyclooctat-9-en-7-ol => Cyclooctat-9-ene-5,7-diol. Cyclooctat-9-en-7-ol + Reduced acceptor + Oxygen <=> Cyclooctat-9-ene-5,7-diol + Acceptor + H2O (R12177, EC 1.14.99.61); catalysed by cyclooctat-9-en-7-ol 5-monooxygenase (cotB3, K22997).
Step 4: Cyclooctat-9-ene-5,7-diol => Cyclooctatin. Cyclooctat-9-ene-5,7-diol + Reduced acceptor + Oxygen <=> Cyclooctatin + Acceptor + H2O (R12178, EC 1.14.99.62); catalysed by cyclooctatin synthase (cotB4, K22998).

Required orthologs, block by block
Step 1: geranylgeranyl diphosphate synthase, type I (idsA, K13787)
Step 2: cyclooctat-9-en-7-ol synthase (cotB2, K18686)
Step 3: cyclooctat-9-en-7-ol 5-monooxygenase (cotB3, K22997)
Step 4: cyclooctatin synthase (cotB4, K22998)

Logical definition
K13787 K18686 K22997 K22998

Organisms with the complete set
- 14 genomes: Bacteria 14
- Including Streptomyces violaceusniger, Streptomyces rapamycinicus, Streptomyces malaysiensis subsp. malaysiensis DSM 4137, Streptomyces malaysiensis HNM0141, Streptomyces antimycoticus, Streptomyces collinus

Pathways
- Biosynthesis of various other secondary metabolites (map00997)
- Metabolic pathways (map01100)
- Biosynthesis of secondary metabolites (map01110)

References
- Kim SY et al. Cloning and heterologous expression of the cyclooctatin biosynthetic gene cluster afford a diterpene cyclase and two p450 hydroxylases. Chem Biol 16:736-43 (2009) doi:10.1016/j.chembiol.2009.06.007
